DDI2 (Homo sapiens): relations recorded in Comparative Toxicogenomics Database
Pathway Commons computed the links between genes from records about chemicals. Many just mean that two genes share a chemical or a treatment in the cited papers.

DDI2 has its state changed by ABCC1 [PMID 12018890, 23052202, 26598702]; AQP9 [PMID 15336539, 16968895, 19100828, 23563754, 25953102, 26598702]; CSF3 [PMID 22940758, 26598702]; SLC2A1 [PMID 17064664, 26598702].
DDI2 is affected by 17beta-estradiol [PMID 23019147]; 4,4'-sulfonyldiphenol [PMID 34186270]; Aflatoxin B2 alpha [PMID 30157460]; Arsenic Trioxide [PMID 26598702]; benzo[a]pyrene [PMID 32234424]; benzo[e]pyrene [PMID 30157460]; bisphenol A [PMID 34186270]; butanal [PMID 26079696]; caffeine [PMID 35688186]; dicrotophos [PMID 28302478]; disodium selenite [PMID 18175754]; hydrogen peroxide [PMID 18951874]; ivermectin [PMID 32959892]; leflunomide [PMID 28988120]; methapyrilene [PMID 30157460]; theophylline [PMID 18951874]; valproic acid [PMID 28001369].